# sphingolipid 4-desaturase/C4-monooxygenase
KEGG ortholog K04712
Symbol: DEGS
EC: 1.14.19.17, 1.14.18.5

Reactions catalysed:
  Dihydroceramide + 2 Ferrocytochrome b5 + Oxygen + 2 H+ <=> N-Acylsphingosine + 2 Ferricytochrome b5 + 2 H2O (R06519)

Pathways:
  Sphingolipid metabolism (map00600)
  Metabolic pathways (map01100)
  Sphingolipid signaling pathway (map04071)

Modules:
  Ceramide biosynthesis (M00094)
  Sphingosine biosynthesis (M00099)

Diseases:
  Hypomyelinating leukodystrophy (H00679)

Functional classification:
  KEGG Orthology (KO) > Brite Hierarchies > Protein families: metabolism > Lipid biosynthesis proteins
  Enzymes > 1. Oxidoreductases > 1.14  Acting on paired donors, with incorporation or reduction of molecular oxygen > 1.14.18  With another compound as one donor, and incorporation of one atom of oxygen into the other donor > 1.14.18.5  sphingolipid C4-monooxygenase
  Enzymes > 1. Oxidoreductases > 1.14  Acting on paired donors, with incorporation or reduction of molecular oxygen > 1.14.19  With oxidation of a pair of donors resulting in the reduction of O2 to two molecules of water > 1.14.19.17  sphingolipid 4-desaturase
  Lipid biosynthesis proteins > Desaturase > Sphingolipid

Genes in model organisms:
  Homo sapiens (human): DEGS2, DEGS1
  Mus musculus (house mouse): Degs1, Degs1l, Degs2
  Drosophila melanogaster (fruit fly): ifc
  Caenorhabditis elegans (nematode): F33D4.4, ttm-5
  Arabidopsis thaliana (thale cress): DES-1-LIKE
  Rattus norvegicus (rat): Degs1l2, Degs2, Degs1l1, Degs1
  Danio rerio (zebrafish): degs1, degs2
  Schizosaccharomyces pombe (fission yeast): dsd1
  Oryza sativa japonica (Japanese rice): OsJ_07673

Cross-references:
  GO: 0042284 0000170

References:
  Ternes P et al. Identification and characterization of a sphingolipid delta 4-desaturase family. J Biol Chem 277:25512-8 (2002) doi:10.1074/jbc.M202947200
